# Romidepsin (JAN/USAN/INN)
KEGG drug D06637
Also called: Istodax (TN)

## Properties
* Formula: C24H36N4O6S2
* Exact mass: 540.2076
* Mol weight: 540.70

## Efficacy
* Antineoplastic, Histone deacetylase inhibitor

## Diseases
* Peripheral T-cell lymphoma
* Cutaneous T-Cell Lymphoma

## Pathways of the targets
* Cell cycle (hsa04110)
* Notch signaling pathway (hsa04330)
* Pathways in cancer (hsa05200)

## Metabolism
* Enzyme: CYP3A

## Class
* Antineoplastic
* DG03133  Histone deacetylase inhibitor
* Metabolizing enzyme substrate
* DG01633  CYP3A/CYP3A4 substrate

## Classification
* Anatomical Therapeutic Chemical (ATC) classification > L ANTINEOPLASTIC AND IMMUNOMODULATING AGENTS > L01 ANTINEOPLASTIC AGENTS > L01X OTHER ANTINEOPLASTIC AGENTS > L01XH Histone deacetylase (HDAC) inhibitors > L01XH02 Romidepsin
* USP drug classification > Antineoplastics > Molecular Target Inhibitors > Romidepsin
* Therapeutic category of drugs in Japan > 4  Agents affecting cellular function > 42  Antineoplastics > 429  Miscellaneous > 4291  Other Antitumors
* Drug groups > Antineoplastic > DG03133  Histone deacetylase inhibitor
* Drug groups > Metabolizing enzyme substrate > DG01633  CYP3A/CYP3A4 substrate
* Target-based classification of drugs > Enzymes > Hydrolases (EC3) > Histone deacetylase > HDAC
* New drug approvals in the USA [br08319.html] > New molecular entities and new therapeutic biological products
* New drug approvals in Japan [br08318.html] > Drugs with new active ingredients
* New drug approvals in the USA, Europe and Japan [br08328.html] > Approval dates by FDA, EMA and PMDA
* Drug metabolizing enzymes and transporters [br08309.html] > Drug metabolizing enzymes

## Comment
* Therapeutic category: 4291
* ATC code: L01XH02
* Product: D06637<JP/US>

## Cross-references
* CAS: 128517-07-7
* PubChem: 47208288
* ChEBI: 61080
* LigandBox: D06637
* NIKKAJI: J575.851C
